Xpr1 (MGI:MGI:97932)
Organism: Mus musculus
Type: Gene Ontology causal activity model

Annotated activities:
- Xpr1 acts causally upstream of or within response to virus [PMID 9988277]
- Xpr1 has virus receptor activity [PMID 9988277]